EC 3.1.1.5: lysophospholipase (BRENDA) (part 3 of 6)

Activators (+):
- pilD-dependent lysophospholipase; Legionella pneumophila [Flieger 2001]
- 2-mercaptoethanol (minimizes loss of activity in presence of sulfhydryl reagent); Hordeum vulgare [Fujikura 1985]
- carnitine (10 mM, activation to 121% of control at pH 5.0, LPL1); Cryptococcus gattii VGIII [Wright 2004]
- chloramphenicol (stimulates phospholipase B activity); Penicillium chrysogenum [Sugatani 1980]
- dithiothreitol (10 mM, activation to 122% of control at pH 5.0, LPL1); Cryptococcus gattii VGIII [Wright 2004]
- EGTA (10 mM, 11% activation of phospholipase B activity); Cryptococcus gattii VGIII [Wright 2004]
- EGTA (EGTA by itself or in combination with EDTA causes a slight increase in activity); Vibrio cholerae serotype O1 [Pride 2014]
- ethanol (ethanol increases the enzyme activity to 136%); Thermococcus kodakarensis [Cui 2012]
- glycerol (50% increase of lysophospholipase activity in the presence of 30% glycerol); Pseudomonas aeruginosa [Tamura 2004]
- Isopropanol (isopropanol increases the enzyme activity to 133%); Thermococcus kodakarensis [Cui 2012]
- lysophosphatidylcholine (0.5 mM, activation of phospholipase B activity to 132% of control); Cryptococcus gattii VGIII [Wright 2004]
- methanol (methanol increases the enzyme activity to 111%); Thermococcus kodakarensis [Cui 2012]
- palmitoyl carnitine (0.5 mM, stimulates to 157% of control at pH 7.0, LPL1); Cryptococcus gattii VGIII [Wright 2004]
- palmitoyl carnitine (1 mM, activation of lysophospholipase activity at pH 7.0 to 239% of control); Cryptococcus gattii VGIII [Wright 2004]
- palmitoylcarnitine (stimulates hydrolase activity); Candida albicans [Mirbod 1995, Takahashi 1991]
- pulmonary surfactant (enzyme activity significantly increases (28%) in the presence of 0.1 mg/ml pulmonary surfactant); Paracoccidioides brasiliensis [Soares 2010]
- sodium deoxycholate (0.1%, stimulates); Schizosaccharomyces pombe [Oishi 1996]
- sodium deoxycholate (0.1%, strongly stimulates phospholipase B activity); Saccharomyces cerevisiae [Ichimasa 1985, Ichimasa 1984]
- Triton X-100 (stimulates membrane-bound enzyme); Acanthamoeba castellanii [Victoria 1975]
- Triton X-100 (stimulates phospholipase B activity); Penicillium chrysogenum [Sugatani 1980]

Inhibitors (-):
- the addition of EDTA alone had no effect on the lipase activity; Vibrio cholerae serotype O1 [Pride 2014]
- the enzyme cannot be inhibited by 5 mM EDTA; Thermococcus kodakarensis [Cui 2012]
- 1,12-bis(tributylammonium)dodecane; Cryptococcus neoformans [Ng 2006]
- 1,12-bis(trihexylammonium)dodecane; Cryptococcus neoformans [Ng 2006]
- 1,12-bis(triisopentylammonium)dodecane; Cryptococcus neoformans [Ng 2006]
- 1,12-bis(tripentylammonium)dodecane; Cryptococcus neoformans [Ng 2006]
- 1,12-bis(tripropylammonium)dodecane; Cryptococcus neoformans [Ng 2006]
- 1-palmitoyl lysophosphatidylcholine (competitive inhibitor for acylprotein thioesterase activity); Homo sapiens [Hirano 2009]
- 1-stearoyl-2-arachidonoyl-sn-glycero-3-phosphate; Candida albicans, Rattus norvegicus [Mirbod 1995, Sugimoto 1994]
- 2-Hydroxy-5-nitrobenzyl bromide; Penicillium chrysogenum [Sugatani 1980]
- 3(cis,cis-7,10)hexadecadienyl-4-hydroxy-2-butenolide; Mus musculus [Zhang 1988]
- AACOCF3 (a trifluoromethyl ketone analog of arachidonic acid, uncompetitive); Mycobacterium leprae [Prabhakaran 1996]
- acetonitrile; Caldibacillus thermoamylovorans [Sharma 2018]
- Al3+; Saccharomyces cerevisiae, Escherichia coli [Ichimasa 1984, Doi 1975]
- albumin; Candida albicans [Mirbod 1995]
- alexidine (specific inhibitor, 66% inhibition at 0.00025 mM); Paracoccidioides brasiliensis [Soares 2010]
- arachidonic acid; Rattus norvegicus [Sugimoto 1994]
- arachidonyl trifluoromethyl ketone (0.025 mM, approx. 50% inhibition); Pseudomonas aeruginosa [Tamura 2004]
- Ba2+; Bos taurus [Van den Bosch 1973]
- bis(p-nitrophenyl)phosphate (0.01 mM, 8% inhibition of lysophospholipase I and 61% inhibition of lysophospholipase II); Bos taurus [De Jong 1974]
- bromoenol lactone (0.025 mM, approx. 30% inhibition); Pseudomonas aeruginosa [Tamura 2004]
- Ca2+; Bos taurus, Mus musculus [Van den Bosch 1973, Zhang 1988]
- Ca2+ (40% residual activity at 1 mM); Bacillus subtilis [Masayama 2010]
- Ca2+ (CaCl2, reversed by EDTA); Saccharomyces cerevisiae [Witt 1984]
- Ca2+ (about 90% residual activity at 10 mM); Spiroplasma eriocheiris [Zhu 2017]
- Ca2+ (modest); Hordeum vulgare [Fujikura 1985]
- CaCl2 (10 mM, 22% inhibition of phospholipase B activity, slight activation of lysophospholipase activity); Cryptococcus gattii VGIII [Wright 2004]
- calcium dipicolinate (71% residual activity at 1 mM); Bacillus subtilis [Masayama 2010]
- carnitine (10 mM, 38% inhibition of phospholipase B activity; 10 mM, 9% inhibition at pH 7.0, LPL1); Cryptococcus gattii VGIII [Wright 2004]
- cetyltrimethylammonium bromide; Schizosaccharomyces pombe [Oishi 1996]
- chlorpromazine (at low concentrations significantly stimulates phospholipase B activity of native enzyme, strong stimulation at high concentrations); Penicillium chrysogenum [Sugatani 1980]
- chlorpyrifos pentyl oxon (0.000076 mM, 50% inhibition); Mus musculus [Quistad 2004]
- Co2+; Mus musculus [Zhang 1988]
- Cu2+; Mus musculus [Zhang 1988]
- Cu2+ (less than 5% residual activity at 10 mM); Spiroplasma eriocheiris [Zhu 2017]
- Cu2+ (little effect); Hordeum vulgare [Fujikura 1985]
- Cu2+ (the enzyme is inhibited by 5 mM Cu2+); Thermococcus kodakarensis [Cui 2012]
- D-alanine (94% residual activity at 1 mM); Bacillus subtilis [Masayama 2010]
- deoxycholate; Saccharomyces cerevisiae, Bos taurus [Ichimasa 1984, Van den Bosch 1973, De Jong 1974]
- deoxycholate (0.1% sodium deoxycholate, complete inhibition of lysophospholipase activity); Saccharomyces cerevisiae [Ichimasa 1985]
- deoxycholate (soluble enzyme); Acanthamoeba castellanii [Victoria 1975]
- dichlorvos (0.000028 mM, 50% inhibition); Mus musculus [Quistad 2004]
- diisopropylfluorophosphate; Rattus norvegicus, Escherichia coli, Bos taurus [Van den Bosch 1981, Doi 1975, Van den Bosch 1973, De Jong 1973, Tojo 1998]
- dipalmitoyl phosphatidylcholine (0.5 mM, 84% inhibition at pH 5.0, 50% inhibition at pH 7.0, LPL 1); Cryptococcus gattii VGIII [Wright 2004]
- dipalmitoylphosphatidylcholine (0.5 mM, 89% inhibition of lysophospholipase at pH 5.0, 82% inhibition of lysophospholipase at pH 7.0); Cryptococcus gattii VGIII [Wright 2004]
- diphenyl fluorophosphinate (2 mM, 52% inhibition); Mus musculus [Quistad 2004]
- dipicolinate (82% residual activity at 1 mM); Bacillus subtilis [Masayama 2010]
- Dithionitrobenzoate; Bos taurus [De Jong 1974]
- dithiothreitol (10 mM, 50% inhibition of phospholipase activity); Cryptococcus neoformans [Chen 2000]
- dithiothreitol (10 mM, 9% inhibition at pH 7.0, LPL1); Cryptococcus gattii VGIII [Wright 2004]
- dithiothreitol (78% residual activity at 5 mM); Bacillus subtilis [Masayama 2010]
- DMSO; Caldibacillus thermoamylovorans [Sharma 2018]
- DNA containing thymine glycol; Homo sapiens [Wang 1999]
- DNA containing thymine glycol (inhibits activity with ghrelin and with palmitoyllysophosphatidylglycerol); Rattus norvegicus [Shanado 2004]
- EDTA; Schizosaccharomyces pombe, Bos taurus [Oishi 1996, Van den Bosch 1973]
- EDTA (81% residual activity at 5 mM); Bacillus subtilis [Masayama 2010]
- EGTA (10 mM, 15% inhibition at pH 7.0, LPL1); Cryptococcus gattii VGIII [Wright 2004]
- EPTC sulfoxide (0.2 mM, 51% inhibition); Mus musculus [Quistad 2004]
- ethanol; Caldibacillus thermoamylovorans [Sharma 2018]
- ethyl octylphosphonofluoridate (0.0000018 mM, 50% inhibition); Mus musculus [Quistad 2004]
- ethyl octylphosphonofluoridate (0.00009 mM, 50% inhibition); Vibrio sp. [Quistad 2004]
- Fe2+; Schizosaccharomyces pombe, Escherichia coli, Penicillium chrysogenum, Mus musculus [Oishi 1996, Doi 1975, Kawasaki 1973, Zhang 1988]
- Fe2+ (about 30% residual activity at 10 mM); Spiroplasma eriocheiris [Zhu 2017]
- Fe3+; Schizosaccharomyces pombe, Saccharomyces cerevisiae, Escherichia coli, Penicillium chrysogenum [Oishi 1996, Ichimasa 1985, Ichimasa 1984, Doi 1975, Kawasaki 1973]
- Fe3+ (1 mM, 95% inhibition of phospholipase activity, 80% inhibition of lysophospholipase activity); Cryptococcus neoformans [Chen 2000]
- Fe3+ (at pH 3.0); Cyberlindnera jadinii [Fujino 2006]
- Fe3+ (partial); Mus musculus [Zhang 1988]
- FeCl3 (10 mM, 39% inhibition at pH 5.0, 38% inhibition at pH 7.0, LPL1; 10 mM, 80% inhibiotion of phospholipase B activity, 17% inhibition of lysophospholipase activity at pH 5.0, 29% in inhibition of lysophospholipase activity at pH 7.0); Cryptococcus gattii VGIII [Wright 2004]
- glutathione (membrane-bound enzyme, no inhibition of the soluble enzyme); Acanthamoeba castellanii [Victoria 1975]
- Hg2+; Acanthamoeba castellanii, Mus musculus [Victoria 1975, Zhang 1988]
- Hg2+ (5 mM, inhibits phospholipase B activity by 67%, no inhibition of lysophospholipase activity); Saccharomyces cerevisiae [Ichimasa 1984]
- Hg2+ (61% residual activity at 1 mM); Bacillus subtilis [Masayama 2010]
- Hg2+ (at pH 3.0); Cyberlindnera jadinii [Fujino 2006]
- Hg2+ (less than 2% residual activity at 10 mM); Spiroplasma eriocheiris [Zhu 2017]
- Hg2+ (little effect); Hordeum vulgare [Fujikura 1985]
- Insulin (insulin reduces NRE mRNA levels in a dose-dependent manner in 3T3-L1 adipocytes); Mus musculus [Kienesberger 2008]
- iodoacetamide; Hordeum vulgare, Bos taurus [Fujikura 1985, De Jong 1974]
- iodoacetate; Rattus norvegicus [Van den Bosch 1981]
- iso-propanol; Caldibacillus thermoamylovorans [Sharma 2018]
- isopropyl dodecylphosphonofluoridate (0.000002 mM, 50% inhibition); Mus musculus [Quistad 2004]
- isopropyl dodecylphosphonofluoridate (0.0000067 mM, 50% inhibition); Vibrio sp. [Quistad 2004]
- L-alanine (93% residual activity at 1 mM); Bacillus subtilis [Masayama 2010]
- L-linoleoylcarnitine; Oryctolagus cuniculus [Gross 1983]
- L-palmitoylcarnitine; Oryctolagus cuniculus, Rattus norvegicus [Gross 1983, Sugimoto 1994]
- L-palmitoylcarnitine (inhibits phosphatidylcholine formation); Candida albicans [Takahashi 1991]
- lysophosphatidic acid; Rattus norvegicus, Oryctolagus cuniculus [Sugimoto 1994, Baker 2000]
- lysophosphatidic acid (inhibition in a dose-dependent manner); Homo sapiens [Yamashita 2009]
- methanol; Caldibacillus thermoamylovorans [Sharma 2018]
- methyl (5Z,8Z,11Z,14Z)-icosa-5,8,11,14- tetraenylphosphonofluoridate; Homo sapiens [Yamashita 2009]
- Mg2+; Bos taurus [Van den Bosch 1973]
- Mg2+ (MgCl2, reversed by EDTA); Saccharomyces cerevisiae [Witt 1984]
- Mg2+ (about 75% residual activity at 10 mM); Spiroplasma eriocheiris [Zhu 2017]
- Mn2+ (67% residual activity at 1 mM); Bacillus subtilis [Masayama 2010]
- Mn2+ (about 95% residual activity at 10 mM); Spiroplasma eriocheiris [Zhu 2017]
- N-bromosuccinimide; Penicillium chrysogenum [Sugatani 1980]
- n-butanol; Caldibacillus thermoamylovorans [Sharma 2018]
- n-dodecyl-benzodioxaphosphorine 2-oxide (0.000008 mM, 50% inhibition); Mus musculus [Quistad 2004]
- n-dodecyl-benzodioxaphosphorine 2-oxide (0.000034 mM, 50% inhibition); Vibrio sp. [Quistad 2004]
- n-heptane; Caldibacillus thermoamylovorans [Sharma 2018]
- n-hexane; Caldibacillus thermoamylovorans [Sharma 2018]
- n-octadecyl-benzodioxaphosphorine 2-oxide (0.000067 mM, 50% inhibition); Vibrio sp. [Quistad 2004]
- n-octane; Caldibacillus thermoamylovorans [Sharma 2018]
- n-Propanol; Caldibacillus thermoamylovorans [Sharma 2018]
- NaCN; Rattus norvegicus [Van den Bosch 1981]
- NEM; Rattus norvegicus, Bos taurus [Van den Bosch 1981, De Jong 1974]
- NEM (little effect); Hordeum vulgare [Fujikura 1985]
- NEM (soluble enzyme, no inhibition of the membrane-bound enzyme); Acanthamoeba castellanii [Victoria 1975]
- NEM (transacylase activity); Candida albicans [Mirbod 1995]
- p-hydroxymercuribenzoate; Bos taurus [De Jong 1974]
- palmitic acid; Rattus norvegicus [Sugimoto 1994]
- palmitoyl carnitine (0.5 mM, 90% inhibition at pH 5.0, LPL1; 1 mM, 64% inhibition of phospholipase B activity, 65% inhibition of lysophospholipase activity at pH 5.0); Cryptococcus gattii VGIII [Wright 2004]
- palmitoyl-peptide (competitive inhibitor for lysophospholipase activity); Homo sapiens [Hirano 2009]
- palmitoylcarnitine; Rattus norvegicus [Sugimoto 1994]
- palmitoylcarnitine (10 mM, 70% inhibition of phospholipase activity); Cryptococcus neoformans [Chen 2000]
- palmitoylcarnitine (transacylase activity); Candida albicans [Mirbod 1995]
- PCMB; Hordeum vulgare [Fujikura 1985]
- phenyl N-benzylcarbamate (0.2 mM, 47% inhibition); Mus musculus [Quistad 2004]
- Phenylglyoxal; Penicillium chrysogenum [Sugatani 1980]
- phenylmethylsulfonyl fluoride (72% residual activity at 1 mM); Bacillus subtilis [Masayama 2010]
- phenylmethylsulfonyl fluoride (PMSF); Pyrococcus furiosus, Gallus gallus [Chandrayan 2008, Hou 2008]
- phosphatidic acid; Rattus norvegicus [Sugimoto 1994]
- phosphatidic acid (0.5 mM, 24% inhibition at pH 5.0, 66% inhibition at pH 7.0, LPL1; 0.5 mM, 58% inhibition of phospholipase B activity, 92% inhibition of lysophospholipase at pH 5.0, 87% inhibition of lysophospholipase at pH 7.0); Cryptococcus gattii VGIII [Wright 2004]
- PMSF (little effect); Hordeum vulgare [Fujikura 1985]
- S-n-octyl-benzodioxaphosphorine 2-oxide (0.000005 mM, 50% inhibition); Mus musculus [Quistad 2004]
- SDS; Schizosaccharomyces pombe, Saccharomyces cerevisiae, Bos taurus [Oishi 1996, Ichimasa 1985, Ichimasa 1984, Van den Bosch 1973]
- SDS (0.05%, complete inhibition of phospholipase activity); Cryptococcus neoformans [Chen 2000]
- SDS (soluble and membrane-bound enzyme); Acanthamoeba castellanii [Victoria 1975]
- sphingomyelin (0.5 MM, 21% inhibition at pH 5.0, 29% inhibition at pH 7.0, LPL1; 0.5 mM, 35% inhibition of phospholipase B activity, 45% inhibition of lysophospholipase at pH 5.0, 28% inhibition of lysophospholipase at pH 7.0); Cryptococcus gattii VGIII [Wright 2004]
- sulfite (enzymatic activity: 1.6%); Sus scrofa [Hung 2010]
- tellurate (enzymatic activity: 19.8%); Sus scrofa [Hung 2010]
- tellurite (enzymatic activity: 0%); Sus scrofa [Hung 2010]
- tri-o-cresyl phosphate (TOCP); Gallus gallus [Hou 2008]
- tricyclodecan-9-yl-xanthogenate potassium; Mycobacterium leprae [Prabhakaran 1996]
- trifluoromethyl ketone (0.025 mM, approx. 40% inhibition); Pseudomonas aeruginosa [Tamura 2004]
- Triton X-100; Saccharomyces cerevisiae, Bos taurus, Pseudomonas aeruginosa [Ichimasa 1985, Ichimasa 1984, De Jong 1974, Tamura 2004]
- Triton X-100 (0.1 w/v, 48% inhibition at pH 5.0, LPL1; 0.1% w/v, 85% inhibition of phospholipase B activity, 91% inhibition of lysophospholipase B activity at pH 5.0, 95% inhibition of lysophospholipase B activity at pH 7.0); Cryptococcus gattii VGIII [Wright 2004]
- Triton X-100 (50% inhibition of lysophospholipase activity); Cryptococcus neoformans [Chen 2000]
- Triton X-100 (monomolecular and micellar form of Triton X-100); Escherichia coli [Doi 1975]
- Triton X-100 (soluble enzyme); Acanthamoeba castellanii [Victoria 1975]
- xylene; Caldibacillus thermoamylovorans [Sharma 2018]
- Zn2+; Acanthamoeba castellanii, Mus musculus [Victoria 1975, Zhang 1988]
- Zn2+ (84% residual activity at 1 mM); Bacillus subtilis [Masayama 2010]
- Zn2+ (about 25% residual activity at 10 mM); Spiroplasma eriocheiris [Zhu 2017]
- Zn2+ (the enzyme is inhibited by 5 mM Zn2+); Thermococcus kodakarensis [Cui 2012]

Ki:
- 0.0222 mM for 1-palmitoyl lysophosphatidylcholine (for acylprotein thioesterase activity); Homo sapiens [Hirano 2009]
- 0.0323 mM for palmitoyl-peptide (for lysophospholipase activity); Homo sapiens [Hirano 2009]
- 0.16 mM for tellurite; Sus scrofa [Hung 2010]
- 0.16 mM for tellurite ion; Sus scrofa [Hung 2010]

IC50:
- 0.0035 mM for 1,12-bis(tripentylammonium)dodecane; Cryptococcus neoformans [Ng 2006]
- 0.007 mM for 1,12-bis(tripropylammonium)dodecane; Cryptococcus neoformans [Ng 2006]
- 0.0075 mM for 1,12-bis(trihexylammonium)dodecane; Cryptococcus neoformans [Ng 2006]
- 0.0075 mM for 1,12-bis(triisopentylammonium)dodecane; Cryptococcus neoformans [Ng 2006]
- 0.01 mM for 1,12-bis(tributylammonium)dodecane; Cryptococcus neoformans [Ng 2006]

KM:
- 0.00349 mM for palmitoyl-peptide; Homo sapiens [Hirano 2009]
- 0.0065 mM for ghrelin; Rattus norvegicus [Shanado 2004]
- 0.022 mM for lysophosphatidylcholine (substrate concentration between 0.015-0.2 mM); Mus musculus [Zhang 1988]
- 0.0273 mM for 1-palmitoyl lysophosphatidylcholine; Homo sapiens [Hirano 2009]
- 0.03 mM for 2-lysophosphatidylcholine; Hordeum vulgare [Fujikura 1985]
- 0.04498 mM for 1-(4Z,7Z,10Z,13Z,16Z,19Z)-docosahexaenoyl-2-lysophosphatidylcholine (Vmax: 103.5 micromol/h/mg protein); Sus scrofa [Hung 2010]
- 0.04498 mM for 1-docosahexaenoyl lysophosphatidylcholine (Vmax: 103.5 micromol/h/mg protein); Sus scrofa [Hung 2010]
- 0.05 mM for lysophosphatidylcholine; Saccharomyces cerevisiae [Ichimasa 1985]
- 0.0606 mM for 1-palmitoyl-sn-glycero-3-phosphocholine; Candida albicans [Mirbod 1995]
- 0.0676 mM for 1-arachidonoyl-2-lysophosphatidylcholine (Vmax: 142.8 micromol/h/mg protein); Sus scrofa [Hung 2010]
- 0.076 mM for 1-palmitoyl-sn-glycero-3-phosphatidylcholine; Candida albicans [Takahashi 1991]
- 0.083 mM for lysophosphatidylcholine (at low substrate concentrations); Acanthamoeba castellanii [Victoria 1975]
- 0.08892 mM for 1-linoleoyl-2-lysophosphatidylcholine (Vmax: 97.7 micromol/h/mg protein); Sus scrofa [Hung 2010]
- 0.092 mM for 1-palmitoyl-lysophosphatidylcholine (37°C, pH 4.0); Cryptococcus neoformans [Chen 2000]
- 0.0992 mM for 1-hexanoyl lysophosphatidylcholine (Vmax: 121.3 micromol/h/mg protein); Sus scrofa [Hung 2010]
- 0.0992 mM for 1-hexanoyl-2-lysophosphatidylcholine (Vmax: 121.3 micromol/h/mg protein); Sus scrofa [Hung 2010]
- 0.1203 mM for 1-lauroyl lysophosphatidylcholine (Vmax: 141.6 micromol/h/mg protein); Sus scrofa [Hung 2010]
- 0.1203 mM for 1-lauroyl-2-lysophosphatidylcholine (Vmax: 141.6 micromol/h/mg protein); Sus scrofa [Hung 2010]
- 0.127 mM for 1-myristoyl-2-lysophosphatidylcholine (Vmax: 122.7 micromol/h/mg protein); Sus scrofa [Hung 2010]
- 0.132 mM for lysolecithin; Bos taurus [Van den Bosch 1973]
- 0.17 mM for 1-palmitoyl-sn-glycero-3-phosphocholine; Rattus norvegicus [Sugimoto 1996]
- 0.18 mM for phosphatidylcholine; Saccharomyces cerevisiae [Ichimasa 1984]
- 0.19 mM for 1,2-dipalmitoylphosphatidylcholine (37°C, pH 4.0); Cryptococcus neoformans [Chen 2000]
- 0.19 mM for 1-palmitoyl lysophosphatidylcholine (Vmax: 90.9 micromol/h/mg protein); Sus scrofa [Hung 2010]
- 0.19 mM for 1-palmitoyl-2-lysophosphatidylcholine (Vmax: 90.9 micromol/h/mg protein); Sus scrofa [Hung 2010]
- 0.22 mM for palmitoyllysophosphatidylglycerol; Rattus norvegicus [Shanado 2004]
- 0.26 mM for lysophosphatidylcholine (at high substrate concentrations); Acanthamoeba castellanii [Victoria 1975]
- 0.306 mM for 1-oleoyl lysophosphatidylcholine (Vmax: 0.113 micromol/h/mg protein); Sus scrofa [Hung 2010]
- 0.306 mM for 1-oleoyl-2-lysophosphatidylcholine (Vmax: 0.113 micromol/h/mg protein); Sus scrofa [Hung 2010]
- 0.6071 mM for 4-nitrophenyl butyrate (in 50 mM HEPES (pH 8.0), at 85°C); Thermococcus kodakarensis [Cui 2012]
- 0.63 mM for phosphatidylcholine; Saccharomyces cerevisiae [Ichimasa 1985]
- 0.75 mM for 1-oleoyl-2-lysophosphatidylcholine; Mycobacterium lepraemurium [Maeda 1996]
- 0.82 mM for 1,2-dipalmitoyl-sn-glycero-3-phosphocholine; Penicillium chrysogenum [Sugatani 1980]
- 1 mM for 1,2-didecanoyl-sn-glycero-3-phosphocholine; Penicillium chrysogenum [Sugatani 1980]
- 1.1 mM for 1,2-didecanoylphosphatidylcholine; Homo sapiens [Xu 2009]
- 1.6 mM for 1-acyl-2-oleoyl-phosphatidylcholine; Mycobacterium lepraemurium [Maeda 1996]
- 1.78 mM for 1-lauryl-glycerophosphocholine (at pH 8.0 and 37°C); Pseudomonas aeruginosa [Kovacic 2013]
- 2.04 mM for 1-palmitoyl-glycerophosphocholine (at pH 8.0 and 37°C); Pseudomonas aeruginosa [Kovacic 2013]
- 2.9 mM for 1,2-dioctanoyl-sn-glycero-3-phosphocholine; Penicillium chrysogenum [Sugatani 1980]
- 7.22 mM for 1-hexyl-glycerophosphocholine (at pH 8.0 and 37°C); Pseudomonas aeruginosa [Kovacic 2013]
- 7.7 mM for 4-nitrophenyl palmitate (at pH 7.5 and 55°C); Caldibacillus thermoamylovorans [Sharma 2018]

kcat:
- 1016 s-1 for 1-hexyl-glycerophosphocholine (at pH 8.0 and 37°C); Pseudomonas aeruginosa [Kovacic 2013]
- 1975 s-1 for 1-lauryl-glycerophosphocholine (at pH 8.0 and 37°C); Pseudomonas aeruginosa [Kovacic 2013]
- 227.3 s-1 for 4-nitrophenyl palmitate (at pH 7.5 and 55°C); Caldibacillus thermoamylovorans [Sharma 2018]
- 921.1 s-1 for 1-palmitoyl-glycerophosphocholine (at pH 8.0 and 37°C); Pseudomonas aeruginosa [Kovacic 2013]

kcat/KM:
- 110 mM-1 s-1 for 1-hexyl-glycerophosphocholine (at pH 8.0 and 37°C); Pseudomonas aeruginosa [Kovacic 2013]
- 1100 mM-1 s-1 for 1-lauryl-glycerophosphocholine (at pH 8.0 and 37°C); Pseudomonas aeruginosa [Kovacic 2013]
- 450 mM-1 s-1 for 1-palmitoyl-glycerophosphocholine (at pH 8.0 and 37°C); Pseudomonas aeruginosa [Kovacic 2013]

Specific activity:
- specific activity is 4-5 times higher in oxidative muscle than in glycolytic muscle; Oryctolagus cuniculus [Alasnier 2000]
- 0.404 µmol/min/mg (purified enzyme, at pH 8.0 and 37°C); Vibrio cholerae serotype O1 [Pride 2014]
- 0.5 µmol/min/mg (activity with palmitoyllysophosphatidylglycerol); Rattus norvegicus [Shanado 2004]
- 0.61 µmol/min/mg; Mycobacterium lepraemurium [Maeda 1996]
- 0.87 µmol/min/mg; Rattus norvegicus [Sugimoto 1996]
- 1.34 µmol/min/mg; Mus musculus [Zhang 1988]
- 1.62 µmol/min/mg (substrate 1-palmitoyl lysophosphatidylcholine); Homo sapiens [Hirano 2009]
- 1.66 µmol/min/mg (lysophospholipase II); Sus scrofa [Sunaga 1995]
- 1.7 µmol/min/mg; Rattus norvegicus [Van den Bosch 1981]
- 10.5 µmol/min/mg (hydrolysis of 1,2-dipalmitoylphosphatidylcholine); Cryptococcus neoformans [Chen 2000]
- 117 µmol/min/mg (fatty acid release); Candida albicans [Mirbod 1995]
- 12.24 µmol/min/mg; Rattus norvegicus [Sugimoto 1994]
- 193 µmol/min/mg (lysophospholipase activity); Saccharomyces cerevisiae [Ichimasa 1984]
- 2.3 µmol/min/mg (activity with ghrelin); Rattus norvegicus [Shanado 2004]
- 2.31 µmol/min/mg (lysophospholipase I); Sus scrofa [Sunaga 1995]
- 2.448 µmol/min/mg; Homo sapiens [Jarvis 1984]
- 2.65 µmol/min/mg; Escherichia coli [Doi 1975]
- 2.71 µmol/min/mg; Schizosaccharomyces pombe [Oishi 1996]
- 23.5 µmol/min/mg; Escherichia coli [Karasawa 1985]
- 27.3 µmol/min/mg (substrate palmitoyl-peptide); Homo sapiens [Hirano 2009]
- 28.72 µmol/min/mg; Cyberlindnera jadinii [Fujino 2006]
- 320.9 µmol/min/mg (transacylase activity); Candida albicans [Takahashi 1991]
- 40 µmol/min/mg (phospholipase B activity); Saccharomyces cerevisiae [Ichimasa 1984]
- 459 µmol/min/mg (phosphatidylcholine formation); Candida albicans [Mirbod 1995]
- 51 µmol/min/mg; Hordeum vulgare [Fujikura 1985]
- 559 µmol/min/mg (hydrolysis of 1-palmitoyl-lysophosphatidylcholine); Cryptococcus neoformans [Chen 2000]
- 6730 µmol/min/mg; Penicillium chrysogenum [Takeuchi 1988]
- 7.58 µmol/min/mg; Oryctolagus cuniculus [Gross 1991]
- 77.68 µmol/min/mg (hydrolase activity); Candida albicans [Takahashi 1991]

References:
[Oishi 1996] Oishi, H.; Tsuda, S.; Watanabe, Y.; Tamai, Y. Purification and some properties of phospholipase B from Schizosaccharomyces pombe (1996), Biosci. Biotechnol. Biochem., 60, 1087-1092.
[Witt 1984] Witt, W.; Schweingruber, M.E.; Mertsching, A. Phospholipase B from the plasma membrane of Saccharomyces cerevisiae (1984), Biochim. Biophys. Acta, 795, 108-116.
[Takeuchi 1988] Takeuchi, Y. Interaction of Penicillium notatum phospholipase B with divalent cations (1988), Biochim. Biophys. Acta, 960, 157-163.
[Fujikura 1985] Fujikura, Y.; Baisted, D. Purification and characterization of a basic lysophospholipase in germinating barley (1985), Arch. Biochem. Biophys., 243, 570-578.
[Karasawa 1985] Karasawa, K.; Kudo, I.; Kobayashi, T.; Sa-Eki, T.; Inoue, K.; Nojima, S. Purification and characterization of lysophospholipase L2 of Escherichia coli K-12 (1985), J. Biochem., 98, 1117-1125.
[Ichimasa 1985] Ichimasa, M.; Shiobara, M. Purification and some properties of soluble phospholipase B from baker's yeast (Saccharomyces cerevisiae) (1985), Agric. Biol. Chem., 49, 1083-1089.
[Jarvis 1984] Jarvis, A.A.; Cain, C.; Dennis, E.A. Purification and characterization of a lysophospholipase from human amniotic membranes (1984), J. Biol. Chem., 259, 15188-15195.
[Ichimasa 1984] Ichimasa, M.; Morooka, T.; Niimura, T. Purification and properties of a membrane-bound phospholipase B from baker's yeast (Saccharomyces cerevisiae) (1984), J. Biochem., 95, 137-145.
[Gross 1983] Gross, R.W.; Sobel, B.E. Rabbit myocardial cytosolic lysophospholipase. Purification, characterization, and competitive inhibition by L-palmitoyl carnitine (1983), J. Biol. Chem., 258, 5221-5226.
[Van den Bosch 1981] Van den Bosch, H.; Vianen, G.M.; van Heusden, G.P.H. Lysophospholipase-transacylase from rat lung (1981), Methods Enzymol., 71, 513-521.
[Sugatani 1980] Sugatani, J.; Okumura, T.; Saito, K. Studies of a phospholipase B from Penicillium notatum. Substrate specificity and properties of active site (1980), Biochim. Biophys. Acta, 620, 372-386.
[Victoria 1975] Victoria, E.J.; Korn, E.D. Plasma membrane and soluble lysophospholipases of Acanthamoeba castellanii (1975), Arch. Biochem. Biophys., 171, 255-258.
[Doi 1975] Doi, O.; Nojima, S. Lysophospholipase of Escherichia coli (1975), J. Biol. Chem., 250, 5208-5214.
[Van den Bosch 1973] Van den Bosch, H.; Aarsman, A.J.; de Jong, J.G.; van Deenen, L.L.M. Studies on lysophospholipases. I. Purification and some properties of a lysophospholipase from beef pancreas (1973), Biochim. Biophys. Acta, 296, 94-104.
[De Jong 1973] De Jong, J.G.N.; van den Bosch, H.; Aarsman, A.J.; van Deenen, L.L.M. Studies on lysophospholipases. II. Substrate specificity of a lysolecithin hydrolyzing carboxylesterase from beef pancreas (1973), Biochim. Biophys. Acta, 296, 105-115.
[Kawasaki 1973] Kawasaki, N.; Saito, K. Purification and some properties of lysophospholipase from Penicillium notatum (1973), Biochim. Biophys. Acta, 296, 426-430.
[Maeda 1996] Maeda, S Kashiwabara, Y.: Purification and properties of a membrane-bound phospholipase B from Mycobacterium lepraemurium (1996), Biochim. Biophys. Acta, 1303, 31-38.
[Tojo 1998] Tojo, H.; Ichida, T.; Okamoto, M. Purification and characterization of a catalytic domain of rat intestinal phospholipase B/lipase associated with brush border membranes (1998), J. Biol. Chem., 273, 2214-2221.
[De Jong 1974] De Jong, J.G.N.; van den Bosch, H.; Rijken, D.; van Deenen, L.L.M. Studies on lysophospholipases. III. The complete purification of two proteins with lysophospholipase activity from beef liver (1974), Biochim. Biophys. Acta, 369, 50-63.
[Sugimoto 1996] Sugimoto, H.; Hayashi, H.; Yamashita, S. Purification, cDNA cloning, and regulation of lysophospholipase from rat liver (1996), J. Biol. Chem., 271, 7705-7711.
[Mirbod 1995] Mirbod, F.; Banno, Y.; Ghannoum, M.A.; Ibrahim, A.S.; Nakashima, S.; Kitajima, Y.; Cole, G.T.; Nozawa, Y. Purification and characterization of lysophospholipase-transacylase (h-LPTA) from a highly virulant strain of Candida albicans (1995), Biochim. Biophys. Acta, 1257, 181-188.
[Wang 1999] Wang, A.; Hsiu-Chiung, Y.; Friedman, P.; Johnson, C.A.; Dennis, E.A. A specific human lysophospholipase: cDNA cloning, tissue distribution and kinetic characterization (1999), Biochim. Biophys. Acta, 1437, 157-169.
[Gross 1991] Gross, R.W. Purification of lysophospholipase and lysophospholipase-transacylase from rabbit myocardium (1991), Methods Enzymol., 197, 475-482.
[Sugimoto 1994] Sugimoto, H.; Yamashita, S. Purification, characterization, and inhibition by phosphatidic acid of lysophospholipase transacylase from rat liver (1994), J. Biol. Chem., 269, 6252-6258.
[Sunaga 1995] Sunaga, H.; Sugimoto, H.; Nagamachi, Y.; Yamashita, S. Purification and properties of lysophospholipase isoenzymes from pig gastric mucosa (1995), Biochem. J., 308, 551-557.
[Prabhakaran 1996] Prabhakaran, K.; Harris, E.B.; Randhawa, B. Properties of lysophospholipase in Mycobacterium leprae (1996), J. Basic Microbiol., 36, 341-349.
[Takahashi 1991] Takahashi, M.; Banno, Y.; Shikano, Y.; Mori, S.; Nozawa, Y. Purification and characterization of lysophospholipase-transacylase of pathogenic fungus Candida albicans (1991), Biochim. Biophys. Acta, 1082, 161-169.
[Zhang 1988] Zhang, Y.; Dennis, E.A. Purification and characterization of a lysophospholipase from a macrophage-like cell line P388D1 (1988), J. Biol. Chem., 263, 9965-9972.
[Tamura 2004] Tamura, M.; Ajayi, T.; Allmond, L.R.; Moriyama, K.; Wiener-Kronish, J.P.; Sawa, T. Lysophospholipase A activity of Pseudomonas aeruginosa type III secretory toxin ExoU (2004), Biochem. Biophys. Res. Commun., 316, 323-331.
[Chen 2000] Chen, S.C.; Wright, L.C.; Golding, J.C.; Sorrell, T.C. Purification and characterization of secretory phospholipase B, lysophospholipase and lysophospholipase/transacylase from a virulent strain of the pathogenic fungus Cryptococcus neoformans (2000), Biochem. J., 347, 431-439.
[Baker 2000] Baker, R.R.; Chang, H.y. A metabolic path for the degradation of lysophosphatidic acid, an inhibitor of lysophosphatidylcholine lysophospholipase, in neuronal nuclei of cerebral cortex (2000), Biochim. Biophys. Acta, 1483, 58-68.
[Flieger 2001] Flieger, A.; Gong, S.; Faigle, M.; Stevanovic, S.; Cianciotto, N.P.; Neumeister, B. Novel lysophospholipase A secreted by Legionella pneumophila (2001), J. Bacteriol., 183, 2121-2124.
[Alasnier 2000] Alasnier, C.; Gandemer, G. Activities of phospholipases A and lysophospholipases in glycolytic and oxidative skeletal muscles in the rabbit (2000), J. SCI. FOOD AGRIC., 80, 698-704.
[Quistad 2004] Quistad, G.B.; Casida, J.E. Lysophospholipase inhibition by organophosphorus toxicants (2004), Toxicol. Appl. Pharmacol., 196, 319-326.
[Shanado 2004] Shanado, Y.; Kometani, M.; Uchiyama, H.; Koizumi, S.; Teno, N. Lysophospholipase I identified as a ghrelin deacylation enzyme in rat stomach (2004), Biochem. Biophys. Res. Commun., 325, 1487-1494.
[Wright 2004] Wright, L.C.; Payne, J.; Santangelo, R.T.; Simpanya, M.F.; Chen, S.C.; Widmer, F.; Sorrell, T.C. Cryptococcal phospholipases: a novel lysophospholipase discovered in the pathogenic fungus Cryptococcus gattii (2004), Biochem. J., 384, 377-384.
[Fujino 2006] Fujino, S.; Akiyama, D.; Akaboshi, S.; Fujita, T.; Watanabe, Y.; Tamai, Y. Purification and characterization of phospholipase B from Candida utilis (2006), Biosci. Biotechnol. Biochem., 70, 377-386.
[Ng 2006] Ng, C.K.; Obando, D.; Widmer, F.; Wright, L.C.; Sorrell, T.C.; Jolliffe, K.A. Correlation of antifungal activity with fungal phospholipase inhibition using a series of bisquaternary ammonium salts (2006), J. Med. Chem., 49, 811-816.
[Xu 2009] Xu, S.; Zhao, L.; Larsson, A.; Venge, P. The identification of a phospholipase B precursor in human neutrophils (2009), FEBS J., 276, 175-186.
[Kienesberger 2008] Kienesberger, P.C.; Lass, A.; Preiss-Landl, K.; Wolinski, H.; Kohlwein, S.D.; Zimmermann, R.; Zechner, R. Identification of an Insulin-regulated Lysophospholipase with homology to neuropathy target esterase (2008), J. Biol. Chem., 283, 5908-5917.
[Chandrayan 2008] Chandrayan, S.K.; Dhaunta, N.; Guptasarma, P. Expression, purification, refolding and characterization of a putative lysophospholipase from Pyrococcus furiosus: retention of structure and lipase/esterase activity in the presence of water-miscible organic solvents at high temperatures (2008), Protein Expr. Purif., 59, 327-333.
[Hou 2008] Hou, W.Y.; Long, D.X.; Wang, H.P.; Wang, Q.; Wu, Y.J. The homeostasis of phosphatidylcholine and lysophosphatidylcholine was not disrupted during tri-o-cresyl phosphate-induced delayed neurotoxicity in hens (2008), Toxicology, 252, 56-63.
[Yamashita 2009] Yamashita, A.; Tanaka, K.; Kamata, R.; Kumazawa, T.; Suzuki, N.; Koga, H.; Waku, K.; Sugiura, T. Subcellular localization and lysophospholipase/transacylation activities of human group IVC phospholipase A2 (cPLA2gamma) (2009), Biochim. Biophys. Acta, 1791, 1011-1022.
[Hung 2010] Hung, N.D.; Kim, M.R.; Sok, D.E. Purification and characterization of lysophospholipase C from pig brain (2010), Neurochem. Res., 35, 50-59.
[Hirano 2009] Hirano, T.; Kishi, M.; Sugimoto, H.; Taguchi, R.; Obinata, H.; Ohshima, N.; Tatei, K.; Izumi, T. Thioesterase activity and subcellular localization of acylprotein thioesterase 1/lysophospholipase 1 (2009), Biochim. Biophys. Acta, 1791, 797-805.
[Masayama 2010] Masayama, A.; Kato, S.; Terashima, T.; M?lgaard, A.; Hemmi, H.; Yoshimura, T.; Moriyama, R. Bacillus subtilis spore coat protein LipC is a phospholipase B (2010), Biosci. Biotechnol. Biochem., 74, 24-30.
[Soares 2010] Soares, D.A.; de Andrade, R.V.; Silva, S.S.; Bocca, A.L.; Soares Felipe, S.M.; Petrofeza, S. Extracellular Paracoccidioides brasiliensis phospholipase B involvement in alveolar macrophage interaction (2010), BMC Microbiol., 10, 241.
[Cui 2012] Cui, Z.; Wang, Y.; Pham, B.P.; Ping, F.; Pan, H.; Cheong, G.W.; Zhang, S.; Jia, B. High level expression and characterization of a thermostable lysophospholipase from Thermococcus kodakarensis KOD1 (2012), Extremophiles, 16, 619-625.
[Pride 2014] Pride, A.C.; Guan, Z.; Trent, M.S. Characterization of the Vibrio cholerae VolA surface-exposed lipoprotein lysophospholipase (2014), J. Bacteriol., 196, 1619-1626.
[Kovacic 2013] Kovacic, F.; Granzin, J.; Wilhelm, S.; Kojic-Prodic, B.; Batra-Safferling, R.; Jaeger, K.E. Structural and functional characterisation of TesA - a novel lysophospholipase A from Pseudomonas aeruginosa (2013), PLoS ONE, 8, e69125.
[Sharma 2018] Sharma, A.; Meena, K.; Kanwar, S. Molecular characterization and bioinformatics studies of a lipase from Bacillus thermoamylovorans BHK67 (2018), Int. J. Biol. Macromol., 107, 2131-2140 .
[Zhu 2017] Zhu, H.; Liu, P.; Du, J.; Wang, J.; Jing, Y.; Zhang, J.; Gu, W.; Wang, W.; Meng, Q. Identification of lysophospholipase protein from Spiroplasma eriocheiris and verification of its function (2017), Microbiology, 163, 175-184 .